Text mining of the figure suggests these Homo sapiens genes: PRKAA1, NFKB1, PRKAG2, PRKAB1, SIRT1, PRKAG3, FOXO4, FOXO1, PRKAB2, FOXO3, FOXO6, NOS3, PRKAA2, PRKAG1

Caption: Downstream anti-inflammatory effects of AMPK signaling. Activation of AMPK reduces vascular inflammation via inhibiting NF-κB signaling pathway, leading to decreases in cytokine production, lipid peroxidation, and leukocyte homing. On the other hand, AMP activation improves vascular function by influencing eNOS and acting on the SIRT1-PGC1α-FoxO axis.
Paper: AMP-activated protein kinase: an emerging drug target to regulate imbalances in lipid and carbohydrate metabolism to treat cardio-metabolic diseases. Rai Ajit K. Srivastava, et al. J Lipid Res. 2012 Dec;53(12):2490-2514. PMC3494254, Fig. 3
Pathway figure: Downstream anti-inflammatory effects of AMPK signaling
